Organism: Homo sapiens
Source: UniProt tissue, tissue

Members (4):
AP2A1, FUT9, PAQR6, WNT8B

Category: Forebrain